# Gemfibrozil (JAN/USP/INN)
KEGG drug D00334
Also called: Lopid (TN)

Properties
- Formula: C15H22O3
- Exact mass: 250.1569
- Mol weight: 250.33

Efficacy
- Antihyperlipidemic, Triglyceride synthesis inhibitor, Peroxisome proliferator-activated receptor (PPAR) alpha agonist

Diseases
- Types IV and V hyperlipidemia

Targets
- NR1C1 (PPARA)

Pathways of the targets
- PPAR signaling pathway (hsa03320)
- Adipocytokine signaling pathway (hsa04920)

Interactions
- CYP inhibition: CYP2C8
- Transporter inhibition: SLCO1B1

Class
- Hypolipidemic agent
- DG01946  Hypolipidemic agent
- DG01733  PPAR alpha agonist
- DG01547  Fibrate
- Metabolizing enzyme inhibitor
- DG01641  CYP2C8 inhibitor
- Transporter inhibitor
- DG02865  SLCO1B1 inhibitor

Products
- GEMFIBROZIL (A-S Medication Solutions), GEMFIBROZIL (A-S Medication Solutions), GEMFIBROZIL (A-S Medication Solutions), GEMFIBROZIL (A-S Medication Solutions), GEMFIBROZIL (A-S Medication Solutions), GEMFIBROZIL (American Health Packaging), GEMFIBROZIL (Aphena Pharma Solutions - Tennessee), GEMFIBROZIL (Aphena Pharma Solutions - Tennessee), GEMFIBROZIL (Aphena Pharma Solutions - Tennessee), GEMFIBROZIL (Aphena Pharma Solutions - Tennessee), GEMFIBROZIL (Aurobindo Pharma Limited), GEMFIBROZIL (AvPAK), GEMFIBROZIL (Bryant Ranch Prepack), GEMFIBROZIL (Bryant Ranch Prepack), GEMFIBROZIL (Bryant Ranch Prepack), GEMFIBROZIL (Bryant Ranch Prepack), GEMFIBROZIL (Bryant Ranch Prepack), GEMFIBROZIL (Bryant Ranch Prepack), GEMFIBROZIL (Cadila Pharmaceuticals Limited), GEMFIBROZIL (Camber Pharmaceuticals), GEMFIBROZIL (Chartwell RX), GEMFIBROZIL (Cipla USA), GEMFIBROZIL (Exelan Pharmaceuticals), GEMFIBROZIL (NCS HealthCare of KY), GEMFIBROZIL (Nivagen Pharmaceuticals), GEMFIBROZIL (NorthStar Rx LLC), GEMFIBROZIL (Northstar RxLLC), GEMFIBROZIL (Northwind Pharmaceuticals), GEMFIBROZIL (NuCare Pharmaceuticals), GEMFIBROZIL (NuCare Pharmaceuticals), GEMFIBROZIL (PD-Rx Pharmaceuticals), GEMFIBROZIL (PD-Rx Pharmaceuticals), GEMFIBROZIL (Preferred Pharmaceuticals), GEMFIBROZIL (Preferred Pharmaceuticals), GEMFIBROZIL (Proficient Rx LP), GEMFIBROZIL (Proficient Rx LP), GEMFIBROZIL (REMEDYREPACK), GEMFIBROZIL (REMEDYREPACK), GEMFIBROZIL (Rising Pharma Holdings), GEMFIBROZIL (Viona Pharmaceuticals), GEMFIBROZIL (XLCare Pharmaceuticals), GEMFIBROZIL (Zydus Lifesciences Limited), GEMFIBROZIL (Zydus Pharmaceuticals (USA))

Classification
- Anatomical Therapeutic Chemical (ATC) classification > C CARDIOVASCULAR SYSTEM > C10 LIPID MODIFYING AGENTS > C10A LIPID MODIFYING AGENTS, PLAIN > C10AB Fibrates > C10AB04 Gemfibrozil
- USP drug classification > Cardiovascular Agents > Dyslipidemics, Fibric Acid Derivatives > Gemfibrozil
- Drug groups > Hypolipidemic agent > DG01946  Hypolipidemic agent > DG01733  PPAR alpha agonist > DG01547  Fibrate
- Drug groups > Metabolizing enzyme inhibitor > DG01641  CYP2C8 inhibitor
- Drug groups > Transporter inhibitor > DG02865  SLCO1B1 inhibitor
- Drug classes > Cardiovascular agent > DG01946  Hypolipidemic agent
- Target-based classification of drugs > Nuclear receptors > Thyroid hormone like receptors > Peroxisome proliferator-activated receptor (PPAR) > NR1C1 (PPARA)
- Drug metabolizing enzymes and transporters [br08309.html] > Drug metabolizing enzymes
- Drug metabolizing enzymes and transporters [br08309.html] > Drug transporters

Comment
- Clofibrate derivative
- Same as: C07020
- ATC code: C10AB04
- Product: D00334<US>

Cross-references
- CAS: 25812-30-0
- PubChem: 7847400
- PDB-CCD: 4TX[PDBj]
- LigandBox: D00334
- NIKKAJI: J40.721F
